Organism: Actinobacillus pleuropneumoniae serotype 3 (strain JL03)

Sub-pathway: L-methionine from L-homocysteine (MetE route)
Step 1 of 1: 5-methyltetrahydropteroyltriglutamate--homocysteine methyltransferase, gene metE (APJL_1175), UniProt B0BQ96, EC 2.1.1.14
  5-methyltetrahydropteroyltri-L-glutamate + L-homocysteine = tetrahydropteroyltri-L-glutamate + L-methionine [RHEA:21196]
  Cofactors: Zn(2+)
  Function: Catalyzes the transfer of a methyl group from 5-methyltetrahydrofolate to homocysteine resulting in methionine formation.
  Evidence for the pathway: by sequence model

Pathway: L-methionine biosynthesis via de novo pathway (amino-acid biosynthesis) in Actinobacillus pleuropneumoniae serotype 3 (strain JL03).
